Pathway figure: Targeting aldehyde dehydrogenase for prostate cancer therapies
Paper: Targeting aldehyde dehydrogenase for prostate cancer therapies. Miao Ma, et al. Front Oncol. 2022;12:1006340. PMC9589344, F1
Candidate Homo sapiens genes, from OCR of the figure and alias matching: RARA, RARB, ALDH1A1, CCND1, PDK1, GSK3B, CTNNB1, SMAD4, SMAD2, SMAD3, SIRT2, DLL4
Candidate Mus musculus genes, from OCR of the figure and alias matching: Rara, Rarb, Aldh1a1, Myc, Ccnd1, Pdk1, Gsk3b, Ctnnb1, Smad4, Smad2, Smad3, Sirt2, Dll4, ac

Caption: Signaling pathways that associate with ALDHs directly.① RA signaling pathway: ALDHs oxidize retinal to generate RA. Meanwhile, the transcription of ALDH is also regulated by RA. As a feedback loop, increased levels of ALDH promote the synthesis of RA; ② and ③ PI3K/AKT pathway and WNT signaling pathway regulate the transcription of ALDH through β-catenin; ④ TGF-β signaling pathway: TGF-β inhibits the transcription of ALDH through Smad4; ⑤ MUCI-C pathway: The protein complex of MUC1-C and C/EBPβ binds to the promoter of ALDH and promotes its transcription; ⑥ NOTCH/DLL4 pathway: Notch signaling promotes ALDH activity by inducing SIRT2 and triggering ALDH1A1 deacetylation. The regulators in red refer to those promoting PCSCs, and the regulators in green refer to those inhibiting PCSCs. This figure is generated by BioRender with an agreement number of QR24HA6NER.
